MNXR206158: reaction in the MetaNetX namespace

Reaction: N(omega)-hydroxy-L-arginine (MNXM1371096) [side 1] = N(omega)-hydroxy-L-arginine (MNXM1371096) [side 2]
Mass and charge balanced. Transport between compartments.

The same reaction in each source database:
- VMH NWHARGtd: N-(omega)-Hydroxyarginine [cytosol] => N-(omega)-Hydroxyarginine [extracellular]
